Cyclosporine (part 7 of 7)
Homo sapiens, Comparative Toxicogenomics Database, MeSH D016572

- [Cyclosporine results in decreased glycosphingolipid biosynthetic process] which results in decreased abundance of Glucosylceramides, in Larynx, Epithelial Cells, Cell Line, Tumor (PMID 14662772)
- [Cyclosporine results in decreased glycosphingolipid biosynthetic process] which results in decreased abundance of Glucosylceramides, in Meninges, Cell Line, Tumor (PMID 14662772)
- [Cyclosporine results in decreased glycosphingolipid biosynthetic process] which results in decreased abundance of Glucosylceramides, in B-Lymphocytes, Cell Line, Tumor (PMID 14662772)
- [Cyclosporine results in decreased glycosphingolipid biosynthetic process] which results in decreased abundance of Glucosylceramides, in Ovary, Cell Line, Tumor (PMID 14662772)
- [Cyclosporine results in decreased glycosphingolipid biosynthetic process] which results in decreased abundance of Glucosylceramides, in Urinary Bladder, Cell Line, Tumor (PMID 14662772)
- [Cyclosporine results in decreased glycosphingolipid biosynthetic process] which results in decreased abundance of Lactosylceramides, in Astrocytes, Cell Line, Tumor (PMID 14662772)
- [Cyclosporine results in decreased glycosphingolipid biosynthetic process] which results in decreased abundance of Lactosylceramides, in Larynx, Epithelial Cells, Cell Line, Tumor (PMID 14662772)
- [Cyclosporine results in decreased glycosphingolipid biosynthetic process] which results in decreased abundance of Lactosylceramides, in Meninges, Cell Line, Tumor (PMID 14662772)
- [Cyclosporine results in decreased glycosphingolipid biosynthetic process] which results in decreased abundance of Lactosylceramides, in B-Lymphocytes, Cell Line, Tumor (PMID 14662772)
- [Cyclosporine results in decreased glycosphingolipid biosynthetic process] which results in decreased abundance of Lactosylceramides, in Ovary, Cell Line, Tumor (PMID 14662772)
- [Cyclosporine results in decreased glycosphingolipid biosynthetic process] which results in decreased abundance of Lactosylceramides, in Urinary Bladder, Cell Line, Tumor (PMID 14662772)
- [Cyclosporine results in decreased glycosphingolipid biosynthetic process] which results in decreased abundance of Neutral Glycosphingolipids, in Jurkat Cells (PMID 14662772)
- Cyclosporine inhibits the reaction [Allergens results in increased histamine secretion mediated by immunoglobulin], in Blood, Basophils (PMID 9303333)
- Cyclosporine results in decreased histamine secretion mediated by immunoglobulin, in Synovial Membrane, Mast Cells (PMID 9082935)
- Cyclosporine affects hyaluronan metabolic process, in Orbit, Fibroblasts, Cells, Cultured (PMID 38729283)
- [Cyclosporine affects hyaluronan metabolic process] which results in decreased abundance of Hyaluronic Acid, in Orbit, Fibroblasts, Cells, Cultured (PMID 38729283)
- Cyclosporine inhibits the reaction [[[PDGFB protein binds to PDGFB protein] which affects hyaluronan metabolic process] which results in decreased abundance of Hyaluronic Acid], in Orbit, Fibroblasts, Cells, Cultured (PMID 38729283)
- Cyclosporine results in increased hydrogen peroxide biosynthetic process, in Kidney Tubules, Proximal, Epithelial Cells, Cell Line (PMID 29309803)
- Cyclosporine results in increased hydrogen peroxide biosynthetic process, in Kidney Tubules, Proximal, Cell Line, Transformed (PMID 29309803)
- Cyclosporine affects lactate transport, in Brain, Endothelial Cells, Cells, Cultured (PMID 33631201)
- [Cyclosporine affects lactate transport] which results in increased export of Lactic Acid, in Brain, Endothelial Cells, Cells, Cultured (PMID 33631201)
- Cyclosporine results in increased lipid biosynthetic process, in Hepatocytes, Cell Line, Tumor (PMID 27089845)
- [Cyclosporine co-treated with Tacrolimus] inhibits the reaction [4-(4-fluorophenyl)sulfonyl-5-methylthio-2-phenyloxazole inhibits the reaction [[Palmitic Acid co-treated with Oleic Acid] results in increased lipid droplet formation]], in HeLa Cells (PMID 29650965)
- Cyclosporine results in increased lipid droplet formation, in Hepatocytes, Cell Line (PMID 28903485)
- Cyclosporine inhibits the reaction [Iron-Dextran Complex results in increased lipid oxidation], in Human Umbilical Vein Endothelial Cells (PMID 32135237)
- Cyclosporine inhibits the reaction [[Iron-Dextran Complex results in increased lipid oxidation] which results in increased abundance of Malondialdehyde], in Human Umbilical Vein Endothelial Cells (PMID 32135237)
- Cyclosporine inhibits the reaction [CD2 protein results in increased lymphocyte activation], in T-Lymphocytes (PMID 1705513)
- Cyclosporine results in decreased maintenance of blood-brain barrier, in Brain, Endothelial Cells, Cells, Cultured (PMID 33631201)
- [Acetylcysteine co-treated with ferric chloride] promotes the reaction [Cyclosporine results in increased membrane lipid catabolic process], in Microsomes, Liver (PMID 2018556)
- Acetylcysteine inhibits the reaction [Cyclosporine results in increased membrane lipid catabolic process], in Microsomes, Liver (PMID 2018556)
- alpha-Tocopherol inhibits the reaction [Cyclosporine results in increased membrane lipid catabolic process], in Microsomes, Liver (PMID 2018556)
- Cyclosporine results in increased membrane lipid catabolic process, in Microsomes, Liver (PMID 2018556)
- [Cyclosporine results in increased membrane lipid catabolic process] which results in increased chemical synthesis of Malondialdehyde, in Microsomes, Liver (PMID 2018556)
- ferric chloride inhibits the reaction [Plant Extracts inhibits the reaction [Cyclosporine results in increased membrane lipid catabolic process]], in Microsomes, Liver (PMID 2018556)
- Glutathione inhibits the reaction [Cyclosporine results in increased membrane lipid catabolic process], in Microsomes, Liver (PMID 2018556)
- Plant Extracts inhibits the reaction [Cyclosporine results in increased membrane lipid catabolic process], in Microsomes, Liver (PMID 2018556)
- [4-(2-phenyl-5,7-bis(trifluoromethyl)pyrazolo(1,5-a)pyrimidin-3-yl)phenol co-treated with Cyclosporine] inhibits the reaction [bisphenol F results in increased mitochondrial fission], in Embryonic Stem Cells, Myocytes, Cardiac, Mitochondria (PMID 34023961)
- Cyclosporine inhibits the reaction [bisphenol F results in increased mitochondrial fission], in Embryonic Stem Cells, Myocytes, Cardiac, Mitochondria (PMID 34023961)
- Cyclosporine inhibits the reaction [Leflunomide results in increased negative regulation of ATP biosynthetic process], in Hep G2 Cells (PMID 29427785)
- Cyclosporine inhibits the reaction [oligomycin A results in increased negative regulation of ATP biosynthetic process], in HeLa Cells (PMID 28942281)
- Cyclosporine inhibits the reaction [teriflunomide results in increased negative regulation of ATP biosynthetic process], in Hep G2 Cells (PMID 29427785)
- Cyclosporine results in increased negative regulation of CD4-positive, alpha-beta T cell proliferation, in Leukocytes, Mononuclear (PMID 34051231)
- Cyclosporine results in increased negative regulation of CD8-positive, alpha-beta T cell proliferation, in Leukocytes, Mononuclear (PMID 34051231)
- Cyclosporine results in increased negative regulation of cell migration, in MDA-MB-231 Cells (PMID 30294794)
- Cyclosporine inhibits the reaction [N-acetylsphingosine results in increased negative regulation of cell population proliferation], in Neural Stem Cells, Cell Line, Tumor (PMID 24420784)
- Cyclosporine inhibits the reaction [sodium arsenite results in increased negative regulation of cell population proliferation], in U937 Cells (PMID 25809564)
- Cyclosporine inhibits the reaction [Iron-Dextran Complex results in increased negative regulation of glutathione peroxidase activity], in Human Umbilical Vein Endothelial Cells (PMID 32135237)
- Cyclosporine results in increased negative regulation of mitochondrial membrane permeability, in U937 Cells (PMID 28703385)
- [Cyclosporine co-treated with Arsenic Trioxide] results in increased negative regulation of mitochondrial membrane potential, in Cervix Uteri, Cell Line, Tumor (PMID 36100036)
- Cyclosporine inhibits the reaction [Iron-Dextran Complex results in increased negative regulation of mitochondrial membrane potential], in Human Umbilical Vein Endothelial Cells (PMID 32135237)
- Cyclosporine inhibits the reaction [sodium arsenite results in increased negative regulation of mitochondrial membrane potential], in U937 Cells (PMID 25809564)
- Cyclosporine inhibits the reaction [Iron-Dextran Complex results in increased negative regulation of superoxide dismutase activity], in Human Umbilical Vein Endothelial Cells (PMID 32135237)
- Cyclosporine affects negative regulation of toxin transport, in Caco-2 Cells (PMID 23562926)
- Cyclosporine affects organic anion transport, in Caco-2 Cells (PMID 28552774)
- [Cyclosporine affects organic anion transport] which results in decreased uptake of perfluorooctanoic acid, in Caco-2 Cells (PMID 28552774)
- Cyclosporine results in increased phospholipid biosynthetic process, in Hepatocytes, Cell Line (PMID 28903485)
- [Cyclosporine results in decreased positive regulation of T cell receptor signaling pathway] which results in decreased positive regulation of activated T cell proliferation, in T-Lymphocytes, Cells, Cultured (PMID 17475810)
- Cyclosporine inhibits the reaction [sodium arsenite results in increased positive regulation of apoptotic DNA fragmentation], in U937 Cells (PMID 25809564)
- Cyclosporine inhibits the reaction [Parathion results in increased positive regulation of apoptotic process], in Neural Stem Cells, Cell Line, Tumor (PMID 11032765)
- Cyclosporine inhibits the reaction [tri-o-cresyl phosphate results in increased positive regulation of apoptotic process], in Neural Stem Cells, Cell Line, Tumor (PMID 11032765)
- Cyclosporine promotes the reaction [quinone results in increased positive regulation of apoptotic process], in HL-60 Cells (PMID 29567065)
- Cyclosporine results in increased positive regulation of apoptotic process, in Monocytes, Cell Line, Tumor (PMID 28013001)
- Cyclosporine inhibits the reaction [Reactive Oxygen Species results in decreased positive regulation of ATP biosynthetic process], in Hep G2 Cells (PMID 26884717)
- [Cyclosporine co-treated with Arsenic Trioxide] results in increased positive regulation of autophagosome assembly, in Cervix Uteri, Cell Line, Tumor (PMID 36100036)
- [Cyclosporine co-treated with Arsenic Trioxide] results in increased positive regulation of autophagy, in Cervix Uteri, Cell Line, Tumor (PMID 36100036)
- Cyclosporine inhibits the reaction [Ionomycin results in increased positive regulation of calcineurin-NFAT signaling cascade], in HeLa Cells (PMID 17475810)
- Cyclosporine inhibits the reaction [[Tetradecanoylphorbol Acetate co-treated with Ionomycin] results in increased positive regulation of calcineurin-NFAT signaling cascade], in Jurkat Cells (PMID 17475810)
- [Cyclosporine co-treated with Arsenic Trioxide] results in increased positive regulation of cell death, in Cervix Uteri, Cell Line, Tumor (PMID 36100036)
- Cyclosporine inhibits the reaction [Alpha-Amanitin results in increased positive regulation of cell death], in Hepatocytes, Cell Line, Tumor (PMID 35671903)
- Cyclosporine inhibits the reaction [Leflunomide results in increased positive regulation of cell death], in Hep G2 Cells (PMID 29427785)
- Cyclosporine inhibits the reaction [Shiga Toxin 1 results in increased positive regulation of cell death], in Astrocytes, Cell Line, Tumor (PMID 14662772)
- Cyclosporine inhibits the reaction [Shiga Toxin 1 results in increased positive regulation of cell death], in Larynx, Epithelial Cells, Cell Line, Tumor (PMID 14662772)
- Cyclosporine inhibits the reaction [Shiga Toxin 1 results in increased positive regulation of cell death], in Meninges, Cell Line, Tumor (PMID 14662772)
- Cyclosporine inhibits the reaction [Shiga Toxin 1 results in increased positive regulation of cell death], in B-Lymphocytes, Cell Line, Tumor (PMID 14662772)
- Cyclosporine inhibits the reaction [teriflunomide results in increased positive regulation of cell death], in Hep G2 Cells (PMID 29427785)
- Cyclosporine results in increased positive regulation of cell death, in Hep G2 Cells (PMID 25562108)
- Cyclosporine inhibits the reaction [[[Arsenic Trioxide results in increased positive regulation of mitophagy] which results in decreased expression of PTGS2 protein] which results in decreased positive regulation of cell population proliferation], in Hep G2 Cells (PMID 27318970)
- Cyclosporine results in decreased positive regulation of cholesterol metabolic process, in Hep G2 Cells (PMID 25562108)
- [Cyclosporine results in decreased positive regulation of cholesterol metabolic process] which results in decreased abundance of Cholesterol Esters, in Hep G2 Cells (PMID 25562108)
- [Cyclosporine results in decreased positive regulation of cholesterol metabolic process] which results in increased abundance of Cholesterol, in Hep G2 Cells (PMID 25562108)
- Cyclosporine inhibits the reaction [WNT5A protein results in increased positive regulation of fibroblast proliferation], in Lung, Fibroblasts, Cell Line (PMID 28726637)
- Cyclosporine results in increased positive regulation of glycolytic process, in Kidney Tubules, Proximal, Epithelial Cells, Cell Line (PMID 30008028)
- Cyclosporine results in decreased positive regulation of mitochondrial ATP synthesis coupled electron transport, in Monocytes, Cell Line, Tumor (PMID 28013001)
- Cyclosporine inhibits the reaction [Leflunomide results in increased positive regulation of mitochondrial depolarization], in Hep G2 Cells (PMID 29427785)
- Cyclosporine inhibits the reaction [teriflunomide results in increased positive regulation of mitochondrial depolarization], in Hep G2 Cells (PMID 29427785)
- Cyclosporine inhibits the reaction [sodium arsenite results in increased positive regulation of mitochondrial membrane permeability], in U937 Cells (PMID 28703385)
- Cyclosporine inhibits the reaction [Ionomycin results in increased positive regulation of mitochondrial membrane permeability involved in apoptotic process], in Hep G2 Cells, Mitochondria (PMID 26884717)
- Cyclosporine inhibits the reaction [Iron-Dextran Complex results in increased positive regulation of mitochondrial membrane permeability involved in apoptotic process], in Human Umbilical Vein Endothelial Cells (PMID 32135237)
- Cyclosporine inhibits the reaction [Reactive Oxygen Species results in increased positive regulation of mitochondrial membrane permeability involved in apoptotic process], in Hep G2 Cells, Mitochondria (PMID 26884717)
- Cyclosporine inhibits the reaction [Reactive Oxygen Species results in decreased positive regulation of mitochondrial membrane potential], in Hep G2 Cells, Mitochondria (PMID 26884717)
- [Cyclosporine results in decreased abundance of Reactive Oxygen Species] inhibits the reaction [N1-(n-butyl)-7-azaisoindigo results in decreased positive regulation of mitochondrial membrane potential], in Cell Line, Tumor (PMID 20865757)
- Cyclosporine results in increased positive regulation of mitochondrial membrane potential, in Hep G2 Cells (PMID 35505273)
- Cyclosporine inhibits the reaction [Arsenic Trioxide results in increased positive regulation of mitophagy], in Hep G2 Cells (PMID 27318970)
- Cyclosporine inhibits the reaction [[Arsenic Trioxide results in increased positive regulation of mitophagy] which results in decreased expression of PTGS2 protein], in Hep G2 Cells (PMID 27318970)
- Cyclosporine inhibits the reaction [quinone results in increased positive regulation of mitophagy], in HL-60 Cells (PMID 29567065)
- Cyclosporine results in decreased positive regulation of oxidative phosphorylation uncoupler activity, in Monocytes, Cell Line, Tumor (PMID 28013001)
- [Cyclosporine co-treated with Tacrolimus] inhibits the reaction [4-(4-fluorophenyl)sulfonyl-5-methylthio-2-phenyloxazole results in increased positive regulation of phosphoprotein phosphatase activity], in HeLa Cells (PMID 29650965)
- Cyclosporine inhibits the reaction [Reactive Oxygen Species results in increased positive regulation of protein targeting to mitochondrion], in Hep G2 Cells, Mitochondria (PMID 26884717)
- Cyclosporine inhibits the reaction [[Reactive Oxygen Species results in increased positive regulation of protein targeting to mitochondrion] which affects the localization of TP53 protein], in Hep G2 Cells, Mitochondria (PMID 26884717)
- Cyclosporine results in increased positive regulation of protein targeting to mitochondrion, in Hep G2 Cells (PMID 27318970)
- [Cyclosporine results in increased positive regulation of protein targeting to mitochondrion] which affects the localization of PTGS2 protein, in Hep G2 Cells (PMID 27318970)
- [Cyclosporine co-treated with Arsenic Trioxide] results in increased positive regulation of reactive oxygen species biosynthetic process, in Cervix Uteri, Cell Line, Tumor (PMID 36100036)
- Cyclosporine inhibits the reaction [Iron-Dextran Complex results in increased positive regulation of reactive oxygen species biosynthetic process], in Human Umbilical Vein Endothelial Cells (PMID 32135237)
- Cyclosporine results in increased positive regulation of reactive oxygen species biosynthetic process, in Hepatocytes, Cell Line (PMID 11861326)
- Cyclosporine results in increased positive regulation of reactive oxygen species biosynthetic process, in Monocytes, Cell Line, Tumor (PMID 28013001)
- Cyclosporine results in increased positive regulation of reactive oxygen species biosynthetic process, in Epithelial Cells (PMID 25418342)
- Cyclosporine inhibits the reaction [Reactive Oxygen Species results in increased positive regulation of release of cytochrome c from mitochondria], in Hep G2 Cells, Mitochondria (PMID 26884717)
- Cyclosporine inhibits the reaction [sodium arsenite results in increased positive regulation of release of cytochrome c from mitochondria], in U937 Cells (PMID 28703385)
- Cyclosporine results in decreased positive regulation of T cell receptor signaling pathway, in T-Lymphocytes, Cells, Cultured (PMID 17475810)
- [Cyclosporine co-treated with Tacrolimus] inhibits the reaction [[4-(4-fluorophenyl)sulfonyl-5-methylthio-2-phenyloxazole affects protein import into nucleus] which results in increased import of TFEB protein], in HeLa Cells (PMID 29650965)
- Cyclosporine inhibits the reaction [Arsenic Trioxide results in increased protein lipidation involved in autophagosome assembly], in Hep G2 Cells (PMID 27318970)
- Cyclosporine inhibits the reaction [quinone results in increased protein lipidation involved in autophagosome assembly], in HL-60 Cells (PMID 29567065)
- 4-(2-phenyl-5,7-bis(trifluoromethyl)pyrazolo(1,5-a)pyrimidin-3-yl)phenol promotes the reaction [Cyclosporine inhibits the reaction [bisphenol F results in increased protein serine/threonine phosphatase activity]], in Embryonic Stem Cells, Myocytes, Cardiac (PMID 34023961)
- [Cyclosporine co-treated with Estradiol] results in decreased protein serine/threonine phosphatase activity, in Embryonic Stem Cells, Myocytes, Cardiac (PMID 34023961)
- Cyclosporine inhibits the reaction [bisphenol F results in increased protein serine/threonine phosphatase activity], in Embryonic Stem Cells, Myocytes, Cardiac (PMID 34023961)
- Cyclosporine promotes the reaction [4-(2-phenyl-5,7-bis(trifluoromethyl)pyrazolo(1,5-a)pyrimidin-3-yl)phenol inhibits the reaction [bisphenol F results in increased protein serine/threonine phosphatase activity]], in Embryonic Stem Cells, Myocytes, Cardiac (PMID 34023961)
- Cyclosporine results in decreased protein serine/threonine phosphatase activity, in Embryonic Stem Cells, Myocytes, Cardiac (PMID 34023961)
- Cyclosporine affects protein targeting to mitochondrion, in Embryonic Stem Cells, Myocytes, Cardiac, Mitochondria (PMID 34023961)
- [Cyclosporine affects protein targeting to mitochondrion] which results in decreased import of DNM1L protein, in Embryonic Stem Cells, Myocytes, Cardiac, Mitochondria (PMID 34023961)
- Cyclosporine inhibits the reaction [[bisphenol F affects protein targeting to mitochondrion] which results in increased import of DNM1L protein], in Embryonic Stem Cells, Myocytes, Cardiac, Mitochondria (PMID 34023961)
- Cyclosporine promotes the reaction [[Estradiol affects protein targeting to mitochondrion] which results in decreased import of DNM1L protein], in Embryonic Stem Cells, Myocytes, Cardiac, Mitochondria (PMID 34023961)
- Cyclosporine inhibits the reaction [9-bromo-5-(4,5-dimethoxy-1,3-dihydroisobenzofuran-1-yl)-4-methoxy-6-methyl-5,6,7,8-tetrahydro-(1,3)-dioxolo(4,5-g)isoquinoline results in increased reactive oxygen species biosynthetic process], in Prostate, Cell Line, Tumor, Mitochondria (PMID 20404319)
- Cyclosporine inhibits the reaction [esculetin results in increased reactive oxygen species biosynthetic process], in Stomach, Cell Line, Tumor (PMID 26388407)
- Cyclosporine inhibits the reaction [tremortin results in increased reactive oxygen species biosynthetic process], in Neutrophils (PMID 29037868)
- Cyclosporine results in increased reactive oxygen species biosynthetic process, in Hepatocytes, Cell Line, Tumor (PMID 27089845)
- [[Cyclosporine co-treated with Palmitic Acid] results in decreased reactive oxygen species metabolic process] which results in decreased abundance of Reactive Oxygen Species, in Granulosa Cells, Cell Line, Tumor (PMID 40023272)
- Cyclosporine affects regulation of bile acid metabolic process, in Hep G2 Cells (PMID 25562108)
- Cyclosporine affects regulation of bile acid metabolic process, in Liver, Hepatocytes, Cell Line (PMID 26198044)
- [Cyclosporine affects regulation of bile acid metabolic process] which results in decreased abundance of Chenodeoxycholic Acid, in Hep G2 Cells (PMID 25562108)
- Amlodipine inhibits the reaction [Cyclosporine results in increased regulation of blood pressure], in Blood Vessels (PMID 9794569)
- Cyclosporine affects regulation of blood pressure, in Cardiovascular System (PMID 10385269)
- [Cyclosporine co-treated with Sirolimus] results in increased regulation of blood pressure, in Cardiovascular System (PMID 12394605)
- Cyclosporine results in increased regulation of blood pressure, in Blood Vessels (PMID 9794569)
- Cyclosporine results in increased regulation of blood pressure, in Cardiovascular System (PMID 8743522)
- Felodipine inhibits the reaction [Cyclosporine results in increased regulation of blood pressure], in Cardiovascular System (PMID 8743522)
- Nifedipine inhibits the reaction [Cyclosporine results in increased regulation of blood pressure], in Blood Vessels (PMID 9794569)
- Cyclosporine affects regulation of glomerular filtration, in Kidney (PMID 12695417)
- Cyclosporine affects regulation of heart rate, in Heart (PMID 10385269)
- Cyclosporine inhibits the reaction [nickel chloride results in decreased regulation of membrane potential], in Lymphocytes (PMID 28774209)
- Cyclosporine affects regulation of mitochondrial membrane potential, in Hepatocytes, Cell Line, Tumor (PMID 27089845)
- Cyclosporine affects the reaction [sulindac sulfide affects regulation of mitochondrial membrane potential], in Colon, Cell Line, Tumor (PMID 15754004)
- Cyclosporine inhibits the reaction [arsenite affects regulation of mitochondrial membrane potential], in U937 Cells, Mitochondria (PMID 35964836)
- Cyclosporine inhibits the reaction [Capsaicin results in decreased regulation of mitochondrial membrane potential], in Jurkat Cells (PMID 9580328)
- Cyclosporine inhibits the reaction [esculetin affects regulation of mitochondrial membrane potential], in Stomach, Cell Line, Tumor (PMID 26388407)
- Cyclosporine inhibits the reaction [Resveratrol affects regulation of mitochondrial membrane potential], in Human Umbilical Vein Endothelial Cells, Cells, Cultured (PMID 25656643)
- Cyclosporine inhibits the reaction [Simvastatin results in decreased regulation of mitochondrial membrane potential], in Prostate, Cell Line, Tumor (PMID 18679777)
- Cyclosporine inhibits the reaction [Sodium Fluoride affects regulation of mitochondrial membrane potential], in Lung, Cell Line, Tumor (PMID 28012895)
- Cyclosporine inhibits the reaction [Zinc Oxide analog affects regulation of mitochondrial membrane potential], in Aorta, Endothelial Cells, Cell Line (PMID 27544635)
- [Cyclosporine results in decreased activity of ABCB1 protein] which affects regulation of toxin transport, in Caco-2 Cells (PMID 23200901)
- Cyclosporine inhibits the reaction [arsenite results in increased release of cytochrome c from mitochondria], in U937 Cells, Mitochondria (PMID 35964836)
- Cyclosporine results in decreased renal water transport, in Kidney Tubules, Proximal, Cell Line (PMID 24907557)
- Carvedilol inhibits the reaction [Cyclosporine results in increased response to oxidative stress] (PMID 12227681)
- Cyclosporine results in increased response to oxidative stress (PMID 12227681)
- Cyclosporine results in increased response to oxidative stress, in Kidney (PMID 12352326)
- Ramipril inhibits the reaction [Cyclosporine results in increased response to oxidative stress], in Kidney (PMID 12352326)
- Cyclosporine results in increased response to unfolded protein, in Kidney Tubules, Proximal, Cell Line (PMID 24907557)
- Cyclosporine results in decreased telomere maintenance via telomere lengthening, in Kidney Tubules, Proximal, Cell Line, Transformed (PMID 29309803)
- Cyclosporine results in decreased transepithelial transport, in Caco-2 Cells (PMID 10751037)
- [Cyclosporine results in decreased transepithelial transport] which results in decreased transport of Atorvastatin, in Caco-2 Cells (PMID 10751037)
- Cyclosporine results in decreased transepithelial water transport, in Kidney Tubules, Proximal, Cell Line, Transformed (PMID 31076804)
- Cyclosporine results in increased vacuole organization, in HEK293 Cells (PMID 35033536)
- Cyclosporine results in increased vasoconstriction, in Kidney (PMID 7543625)
- Cyclosporine results in increased vasoconstriction, in Kidney, Arterioles (PMID 9509456)
- Cyclosporine results in increased vasoconstriction, in Blood Vessels (PMID 9794569)
- Cyclosporine results in decreased xenobiotic transmembrane transport, in Madin Darby Canine Kidney Cells (PMID 23976943)
- Cyclosporine results in decreased xenobiotic transmembrane transport, in Caco-2 Cells (PMID 23976943)
- [Cyclosporine results in decreased xenobiotic transmembrane transport] which results in decreased uptake of and results in decreased export of Digoxin, in Madin Darby Canine Kidney Cells (PMID 23976943)
- [Cyclosporine results in decreased xenobiotic transmembrane transport] which results in decreased uptake of and results in decreased export of Digoxin, in Caco-2 Cells (PMID 23976943)
- Cyclosporine affects xenobiotic transport, in Kidney Tubules, Proximal, Cell Line, Transformed (PMID 31076804)
- [Cyclosporine affects xenobiotic transport] which results in decreased secretion of 4-(4-(dimethylamino)styryl)-1-methylpyridinium iodide, in Kidney Tubules, Proximal, Cell Line, Transformed (PMID 31076804)
